NDUFA2: innate immunity interactions
Curated in InnateDB. Organism: Homo sapiens.

- ZFP41 interacts with NDUFA2 (physical association). anti tag coimmunoprecipitation, epithelial cell, embryonic kidney cell line, PMID 26186194